CellML model, repository ModelEngineering/ExplorerSB: Modeling the interactions between osteoblast and osteoclast activities in bone remodeling

Publication: PMID 15234198

This CellML model represents an extension of the core model such that PTH is being added at a constant rate from day 20 to day 80. The model runs in both OpenCell and COR to recreate the published results. The units are consistent throughout.
ABSTRACT: We propose a mathematical model explaining the interactions between osteoblasts and osteoclasts, two cell types specialized in the maintenance of the bone integrity. Bone is a dynamic, living tissue whose structure and shape continuously evolves during life. It has the ability to change architecture by removal of old bone and replacement with newly formed bone in a localized process called remodeling. The model described here is based on the idea that the relative proportions of immature and mature osteoblasts control the degree of osteoclastic activity. In addition, osteoclasts control osteoblasts differentially depending on their stage of differentiation. Despite the tremendous complexity of the bone regulatory system and its fragmentary understanding, we obtain surprisingly good correlations between the model simulations and the experimental observations extracted from the literature. The model results corroborate all behaviors of the bone remodeling system that we have simulated, including the tight coupling between osteoblasts and osteoclasts, the catabolic effect induced by continuous administration of PTH, the catabolic action of RANKL, as well as its reversal by soluble antagonist OPG. The model is also able to simulate metabolic bone diseases such as estrogen deficiency, vitamin D deficiency, senescence and glucocorticoid excess. Conversely, possible routes for therapeutic interventions are tested and evaluated. Our model confirms that anti-resorptive therapies are unable to partially restore bone loss, whereas bone formation therapies yield better results. The model enables us to determine and evaluate potential therapies based on their efficacy. In particular, the model predicts that combinations of anti-resorptive and anabolic therapies provide significant benefits compared with monotherapy, especially for certain type of skeletal disease. Finally, the model clearly indicates that increasing the size of the pool of preosteoblasts is an essential ingredient for the therapeutic manipulation of bone formation. This model was conceived as the first step in a bone turnover modeling platform. These initial modeling results are extremely encouraging and lead us to proceed with additional explorations into bone turnover and skeletal remodeling.
The original paper reference is cited below:
Modeling the interactions between osteoblast and osteoclast activities in bone remodeling, Vincent Lemaire, Frank L. Tobin, Larry D. Greller, Carolyn R. Cho, and Larry J. Suva, 2004, Journal of Theoretical Biology, 229, 293-309. PubMed ID: 15234198

Component R
  values: R = 0 picomolar
  d(R)/dtime = DR * pi_C - DB / pi_C * R
Component B
  values: B = 0 picomolar
  d(B)/dtime = DB / pi_C * R - kB * B
Component C
  values: C = 0 picomolar
  d(C)/dtime = DC * pi_L - DA * pi_C * C
Component pi_L
  values: k1 = 0.01 second order rate constant, k2 = 10 first order rate constant, k3 = 0.00058 second order rate constant, k4 = 0.017 first order rate constant, K = 10 picomolar, ko = 0.35 first order rate constant, Io = 0 flux, IL = 0 flux, rL = 1000 flux, KOP = 200000 picomole day picomole cells, KLP = 3e+06 picomole picomole cells
  pi_L = k3 / k4 * KLP / 1 * pi_P * B / (1 + k3 * K / k4 + k1 / (k2 * ko) * (KOP / 1 / pi_P * R + Io)) * (1 + IL / rL)
Component model_parameters
  values: DA = 0.7 first order rate constant, DC = 0.0021 flux, DR = 0.0007 flux, kB = 0.189 first order rate constant, f0 = 0.05, dB = 0.7 first order rate constant, kP = 86 first order rate constant, C_s = 0.005 picomolar, SP = 250 flux, k5 = 0.02 second order rate constant, k6 = 3 first order rate constant
  DB = f0 * dB
  pi_C = (C + f0 * C_s) / (C + C_s)
  pi_P = (P + P_0) / (P + P_s)
  P = IP / kP
  IP = {1000 if time > 20 and time <= 80; otherwise 0}
  P_0 = SP / kP
  P_s = k6 / k5